Possible Homo sapiens genes, matched automatically to the figure's text: DICER1, FMR1, SCPEP1

Caption: miRNA pathway in FMRP-mediated translational control. FMRP interacts with Dicer and RISC, and could participate the processing of miRNA precursors into mature miRNAs (i.e. miR-124a in Drosophila). FMRP could bind to mRNA through either G-quartet/stem structure or ‘kissing complexes’. Once FMRP binds to its mRNA ligands, it could recruit RISC along with specific miRNAs (i.e. bantam in Drosophila) to its mRNA ligands and facilitate the recognition between miRNAs and mRNAs, which could modulate the translation of the bound mRNA ligands.
Paper: Small regulatory RNAs in neurodevelopmental disorders. Shuang Chang, et al. Hum Mol Genet. 2009 Apr 15;18(R1):R18-R26. PMC2657940, Figure 2
Pathway figure: miRNA pathway in FMRP-mediated translational control
